sodium arsenite (part 2 of 66)
Homo sapiens, Comparative Toxicogenomics Database, MeSH C017947

- GINS4, GJA5, GJB6, GLB1L2, GLRX5, GMNN, GNA11, GNG5, GOT2, GPC1, GPC4, GPR3, GPS2, GRAMD4, GRHL3, GS1-204I12.4, GSDMD, GTF2IRD1P1, GUCD1, GUK1, GUSBP9, GYS1, H1-10-AS1, H2BC13, H3C1, H3C8, H4C1, HAND1, HAPLN3, HARS1, HASPIN, HAUS5, HAUS8, HCAR2, HCFC1, HDGF, HDHD5, HEATR3, HELZ2, HERC5, HERPUD1, HES2, HES5, HGH1, HIP1, HIVEP3, HMGB3P24, HMGCS1, HMGN2, HMGN2P5, HMOX2, HNF4A, HNRNPF, HNRNPM, HOGA1, HOMER2, HOXA13, HPRT1, HR, HRH1, HSBP1, HSD11B2, HSD17B10, HSD3B7, HSPA8P1, HSPA8P5, HSPA8P9, HSPB1P1, HSPB3, HTRA1, IDH2, IDH3B, IDI1, IDI2-AS1, IFITM2, IFNAR2, IL22RA1, IL23A, IL4R, IL7R, ILF3, IMP3, INHBE, INSIG1-DT, INSYN1, INTS1, IQCC, IQGAP2, ISG20L2, JADE2, JMJD6, KATNB1, KAZALD1, KAZN, KBTBD4, KCNC4, KCNJ15, KCNK10, KHK, KHSRP, KIAA0930, KIAA1549L, KIAA1755, KIF18B, KIF20B, KIF26A, KIF7, KIFC1, KIRREL1-IT1, KLHL22, KLHL6, KPNA2, KRT16P1, KRT16P2, KRT16P3, KRT16P6, KRT32, KRT6B, KRT76, KRT77, KRT7-AS, LAGE3, LAIR1, LAPTM4BP2, LARS2, LAX1, LCE3E, LDHAP3, LDHAP4, LINC00052, LINC00449, LINC00639, LINC00707, LINC01119, LINC01204, LINC01215, LINC01224, LINC01527, LINC01546, LINC02159, LINC02257, LINC02454, LINC02474, LINC02482, LINC02693, LINC02814, LITATS1, LLGL2, LMO1, LOXL1-AS1 (PMID 34032870)
- LOXL4, LPIN1, LRRC32, LRRC45, LRWD1, LSM2, LSM4, LY6D, LY6E, LYNX1, LYPD2, LYPD3, LYPLA2, MAB21L3, MACROH2A1, MAD1L1, MAD2L2, MAFB, MALL, MAP3K2-DT, MAP3K4-AS1, MAP3K6, MAP3K7CL, MATK, MBD3, MCM7, MCMBP, MDGA1, MDH2, MED16, MED18, MED24, MED27, MESP1, MESP2, METRN, MFN2, MICAL3, MICOS10, MICOS13, MIF, MIPEP, MIR106A, MIR1197, MIR1257, MIR125B2, MIR1276, MIR1277, MIR1278, MIR1304, MIR130B, MIR143, MIR147B, MIR148A, MIR152, MIR1537, MIR17, MIR1910, MIR1914, MIR203B, MIR216A, MIR219A1, MIR222, MIR2467, MIR301B, MIR30D, MIR3127, MIR3128, MIR3140, MIR3142HG, MIR3145, MIR3155A, MIR3158-1, MIR3158-2, MIR3165, MIR3199-1, MIR3199-2, MIR323A, MIR323B, MIR330, MIR3615, MIR3661, MIR374A, MIR378A, MIR381, MIR382, MIR3909, MIR3911, MIR3928, MIR3934, MIR3939, MIR3942, MIR411, MIR422A, MIR4326, MIR4435-1, MIR4435-2, MIR4482, MIR4511, MIR452, MIR4653, MIR4661, MIR4717, MIR4746, MIR4786, MIR4797, MIR4798, MIR5001, MIR500A, MIR500B, MIR548AC, MIR548K, MIR548L, MIR548O, MIR548O2, MIR548Q, MIR549A, MIR5585, MIR576, MIR589, MIR590, MIR619, MIR6510, MIR663B, MIR671, MIR6732, MIR675, MIR6761, MIR6805, MIR6837, MIR6850, MIR6886, MIR7108, MIR7-2, MIR7-3, MIR744, MIR769, MIR7706, MIR7974, MIR941-1, MIR941-2, MIR941-3, MIR941-4, MIR941-5, MIR942, MIR944, MIR98, MIR99A, MIRLET7C, MITF (PMID 34032870)
- MMACHC, MMEL1, MMP13, MOB3B, MON1A, MPP2, MPPED1, MREG, MRGPRX3, MRI1, MRPL16, MRPL17, MRPL20, MRPL23, MRPL27, MRPL34, MRPL36, MRPL4, MRPL41, MRPL49, MRPL51, MRPS11, MRPS12, MRPS23, MRPS26, MRPS34, MRTO4, MSN, MTCL2, MTLN, MTSS1, MUC16, MUC3A, MVK, MXRA5, MXRA5Y, MYB, MYCBP, MYO19, MYORG, NAA38, NABP2, NACC1, NASP, NAXE, NCAM2, NCAPD2, NCAPD3, NCAPH2, NCKAP5L, NCR3LG1, NCS1, NDRG1, NDUFA1, NDUFA3, NDUFAB1, NDUFAF8, NDUFB1, NDUFB2, NDUFB4, NDUFB7, NDUFC1, NDUFS3, NDUFS6, NDUFV1, NES, NEU3, NFIC, NFKBIZ, NFS1, NLRC5, NLRP2, NLRP7, NLRX1, NME1, NNMT, NOC2L, NOL6, NOP10, NOP16, NOS1, NPHP4, NPLOC4, NR1I3, NTMT1, NUAK1, NUAK2, NUDT1, NUDT5, NUDT8, NUP188, OAS3, OASL, OAT, OGDH, OGFRP1, OPLAH, OTULINL, P2RY2, PADI1, PADI3, PANK4, PARK7, PARP10, PAX5, PCDHGA10, PCDHGA11, PCDHGB7, PCDHGC3, PCGF6, PCNX3, PCOLCE2, PCSK6, PCYT2, PDE3A, PDE6D, PEBP1, PFAS, PFKFB3, PFKL, PFN1, PGAM4, PGAM5, PGLYRP3, PGP, PHETA2, PHRF1, PI4KAP2, PIDD1, PIEZO1, PITX2, PIWIL1, PLA2G2A, PLAC8, PLCXD3, PLEC, PLEKHA7, PLEKHD1, PLIN3, PLLP, PLXND1, PNKD, PODNL1, POFUT1, POFUT4, POLA2, POLD1, POLDIP2, POLE2, POLE4 (PMID 34032870)
- POLH, POLR1A, POLR2E, POLR2F, POLRMT, POP7, PPIAP11, PPIAP22, PPIAP31, PPM1F, PPM1G, PPP1R16A, PPP1R36, PPP2R1A, PPP5C, PRADC1, PRAG1, PRDX2, PRELID1, PRICKLE2, PRKACA, PRKAR1B, PRKAR2A, PRPF31, PRPF4, PRRT4, PRXL2B, PSIP1, PSMA7, PSMB1, PSMB10, PSMB6, PSMC3, PSMC4, PSMD1, PSMD11, PSMD13, PSMD2, PSMD3, PSMD8, PSME3, PSMG3, PTAFR, PTDSS1, PTENP1-AS, PTGS1, PTPRG, PTPRT, PTPRU, PTPRZ1, PUF60, PUSL1, PXMP2, RAB1B, RAB5C, RAD51D, RAD54L, RANGAP1, RAPGEF4, RASA4, RBM15-AS1, RBM24, RBM3, RCC1L, RECQL4, RFC3, RHEBL1, RHOBTB2, RIMBP3C, RIPK4, RMI2, RN7SL333P, RNF152, RNFT2, RNU6-583P, RNY1, ROR2, RPA2, RPL39L, RPL41P1, RPS6KB2, RPS6P25, RPSAP52, RPTOR, RRM1, RRP1B, RRP36, RSAD2, RSPH1, RUVBL2, S100A12, S100A14, S100A2, S100A6, S100A7, SAE1, SAMD1, SAMD11, SAPCD1, SCARNA6, SCGB1A1, SCNN1G, SDC1, SDR16C5, SECTM1, SEM1, SEMA3D, SEMA6B, SEPHS1, SEPTIN8, SERPINB7, SF3B3, SF3B4, SFTA1P, SFXN1, SGCE, SH3GL1, SH3PXD2A-AS1, SH3TC1, SHKBP1, SHMT1, SIAH3, SIGMAR1, SIPA1L2, SKIDA1, SLAIN1, SLC10A6, SLC16A14, SLC16A2, SLC1A6, SLC25A10, SLC25A11, SLC25A12, SLC25A22, SLC25A28, SLC25A5, SLC27A4, SLC29A1, SLC2A3, SLC35A4, SLC39A3, SLC4A11, SLC68A1, SLC6A11, SLC6A20, SLC9A4, SLFN13, SLIRP, SLITRK5, SLITRK6 (PMID 34032870)
- SLX4, SMAP2, SMARCA4, SMC1A, SMILR, SMIM3, SMIM32, SMOC2, SMPD4, SNORD88A, SNORD99, SNRNP40, SNRPB, SNRPC, SNRPD2, SNRPE, SNRPEP2, SNRPGP10, SNRPGP2, SNTA1, SORD, SOSTDC1, SP6, SPAG17, SPAG5, SPATA33, SPRR1A, SPRR1B, SPRYD3, SPSB1, SPTBN2, SRM, SRSF1, SSBP3, SSBP4, SSTR5-AS1, ST14, ST3GAL5, STARD4, STARD7, STAT5A, STC1, STIP1, STOM, STOML1, STON2, SUN2, SUSD2, SUSD4, SV2C, SYT15, TAGLN2, TAP2, TBC1D2B, TBCD, TBL3, FASTKD4, TCFL5, TCIRG1, TCN1, TCOF1, TDP1, TDRP, TECPR1, TELO2, TFCP2L1, TGM4, THEM5, THEM6, THOC3, THOP1, TIMELESS, TIMM22, TIMM8B, TK1, TLCD3B, TLE3, TMA7, TMBIM7P, TMCC2, TMEM107, TMEM109, TMEM154, TMEM156, TMEM160, FAABTP, TMEM201, TMEM256, TMEM37, TMEM54, TMEM64, TMPOP2, TMPRSS11A, TMPRSS11E, TMT1A, TMT1B, TIPE1, TNFRSF10D, TNFRSF13C, TNIP3, TOMM22, TOMM34, TOMM40, TOMM40L, TONSL, TPI1P1, TPM3, TPRG1, TRAF3, TRAP1, TRAPPC1, TRAPPC9, TRBV26OR9-2, TRERF1, TRIB2, TRIM58, TRIM80P, TRIP13, TRMT112, TRMT2A, MT-TT, TRPM4, TRUB2, TSEN34, TSPO, TSSC4, TTC22, TTC39B, TTF2, TTLL11, TTLL12, TUBA4A, TUBAP2, TUBB6, TUBGCP5, TUBGCP6, TXNL4A, TYMSOS, TYRO3, TYSND1, U2AF2, UBAC1, UBASH3B, UBE2L3, UBE2SP1, UCK2, UFD1, UMPS, UNC13D, UNC5B (PMID 34032870)
- UPF1, UPK2, UQCC5, UQCR10, UQCRFS1, UQCRQ, USB1, USP5, VAMP8, VARS1, VAV3, VOPP1, VPS18, VPS25, VRK1, VSNL1, VSX2, VWA5A, WAKMAR2, WASH6P, WDHD1, WDR4, WDR5, WDR77, WDR90, WFDC2, WNK2, WNT4, WRAP53, XRCC2, XRCC3, XXYLT1, ZAR1L, ZBED10P, ZBED5-AS1, ZBTB7C, ZC3H12A, ZC3H4, ZC4H2, ZDHHC2, ZDHHC21, ZFP42, ZNF114, ZNF142, ZNF367, ZNF665, ZNF675, ZNF681, ZNF682, ZNF702P, ZNF710-AS1, ZNF725P, ZNF726, ZNF738, ZNF750, ZNRF3 (PMID 34032870)
- AAAS, AARS1, ABCA2, ABCF3, ACADVL, ACD, ACOT4, ACTR1B, ADA2, ADAM15, ADAM8, ADISSP, AFG2B, AGAP3, AGR2, AIRIM, AKIP1, ALDH3B1, ALKBH1, ALPG, ALPP, ANAPC2, ANKRD13D, ANKRD2, ANO1, ANO9, AP1G2, ARAP1, AREL1, ARF1, ARF6, ARHGAP1, ARHGEF1, ARHGEF10L, ARHGEF16, ARHGEF17, ARHGEF37, ARID5A, ARSA, ARSI, ARTN, ARV1, ASB2, ASS1, ATF6B, ATL3, ATP5F1D, AXIN1, B3GAT3, B3GNT3, B4GALT2, B4GALT4, B4GALT7, BAHCC1, BAK1, BBLN, BCAT2, BCKDK, BCR, BEX5, BIK, BMAL1, BMP1, BMP3, BOK, BPIFB1, C11orf68, C14orf132, PRMT2IP, C16orf54, C1orf116, C1orf159, C1orf226, C1orf35, C21orf58, C2CD2, C2orf92, C4BPB, C5orf34, C7orf57, CA1, CABLES2, CAD, CAMK2A, CAPG, CAPN1, CARD10, CARD11, CARD19, CARD9, CARM1, CAVIN3, CCDC120, CCDC124, CCDC71, CCDC78, CCDC88A, CCDC88C, CCNL2, CD151, CD81, CD82, CDAN1, CDC20P1, CDC42BPG, CDC42EP5, CDH24, CDK10, CDK16, CDK2AP2, CDKN1B, CDR2L, CEACAM5, CEBPB, CELSR2, CEP128, CFAP251, CFB, CHCHD10, CHD3, CHLSN, CITED4, CIZ1, CKMT1A, CKMT1B, CKS1B, CLIC5, CLK2, CLMN, CLPTM1, CLSTN1, CMKLR2, COASY, COBL, COMTD1, COPZ2, CORO7, COTL1, COX5A, COX6B2, CPT1B, CRACDL, CRELD1, CRELD2, CRIP1, CRIP2, CRYBG2, CSK, CSNK1G2, CST3 (PMID 39719251)
- CSTB, CTBP1, CTDSP1, CTF1, CTSZ, CXCR5, CYC1, CYP2A13, CYP4F12, CYP51A1, CYSRT1, D2HGDH, DAB2IP, DAG1, DBNL, DCXR, DDIT4, DDX51, DEGS2, DGCR6L, DGKQ, DGKZ, DHRS3, DHX37, DLST, DMTN, DNM1, DOCK4, DPP7, DSG3, DTX3, DUS1L, DUSP12, DVL1, DVL2, E4F1, ECI1, ECSIT, EEF1D, EEF2K, EHD1, EHD2, EHMT2, ELMO3, ELOVL1, ELOVL5, ELOVL6, EMC10, EMD, EML2, ENTPD2, ENTPD3, ENTPD6, EPB41L4A, ERO1A, ESS2, ETFB, EVC, EVC2, EXD2, EXOC3L4, EYA3, FAAH, FAAP100, FADS1, FAM167A, FAM174C, FAM193B, FAM3A, SACK1H, FARSA, FASN, FASTK, FBXL6, FBXW5, FBXW9, FCF1, FCHO1, FCMR, FHIP1B, FIS1, FKBP2, FOXE1, FOXJ2, FOXK1, FPGS, FRAS1, FSCN1, FST, FUT3, FUT8, FZD2, G6PC3, GAL3ST4, GALE, GAS6-DT, GATD1, GBP5, GBP6, GCAT, GCDH, GCN1, GDA, GGT6, GIGYF1, GLUD1, GMPPA, GPAA1, GPR157, GPRC5C, GPS1, GPSM2, GPX1, GPX4, GRIN1, GRK2, GRK5, GSK3A, GTF3C6, GUSBP11, H1-0, H1-10, H2AJ, HACD4, HDAC11, HEPHL1, HIRIP3, HMCN2, HNRNPD, HNRNPUL2, HPS6, HSF4, HSPBP1, HTR1D, HYOU1, IDH3G, IFITM3, IGFL1, IGFN1, IGSF3, IGSF8, IKBKE, IL19, IL1RN, IL20RA, ILDR1, IMPDH1, INAFM1, INF2, INHBB (PMID 39719251)
- INPP5E, INTS3, IRAK1, IRF5, IRX4, ISG20, ISOC2, ISYNA1, ITPK1, ITPR3, ITPRIPL2, JCAD, JDP2, JMJD8, JOSD2, JUP, KANK4, KAT2A, KCNIP3, KDELR1, KHDC4, KIF14, KIFC2, KLHL17, KLHL5, KLK1, KLK10, KPNA7, KRT19, KYAT3, L3MBTL1, LAMTOR4, LCN12, LENG8, LGALS1, LGALS3BP, LGALS7B, LMNA, LMO2, LPAR5, LPCAT4, LPIN3, LRCH4, LRG1, LRP5, LRRC8D, LSR, LTBP1, LTBP3, LTBP4, LYN, LYPD5, MAB21L4, MACC1, MACC1-OT1, MAGT1, MAN2A2, MANEAL, MAPK12, MAPKBP1, MAU2, MAVS, MBNL3, MBOAT1, MCRIP1, MCRIP2, MCRS1, MDFI, MDK, MED22, MEN1, METTL26, MFAP5, MIA3, MIDEAS, MIGA2, MILIP, MISP, MLLT1, MLST8, MMP15, MOK, MPC1, MPG, MPND, MPST, MRFAP1L2, MROH6, MRPL12, MRPS2, MST1, MVB12A, MXD4, MYH14, MYO15B, MYO1C, MYO1G, NALT1, NAXD, MT-ND1, NDOR1, NDUFA11, NDUFB10, NDUFS7, NDUFS8, NECTIN1, NECTIN3, NELFB, NHERF1, NHERF2, NHSL3, NLE1, NMB, NOC4L, NOTCH3, NPDC1, NRP2, NSMAF, NUCB1, NUDT16L1, NXPH4, OAF, OCLN, ODF2, OLR1, ORAI1, OSBPL5, OSBPL7, P2RX6, P2RX7, PACSIN3, PARD6A, PAXX, PBX2, PC, PCSK4, PCSK9, PDCL2, PDIA4, PDIA6, PDIK1L, PDXDC2P-NPIPB14P, PDZK1IP1, PEMT, PER1, PEX6, PGGHG, PGLS, PHF2, PHPT1 (PMID 39719251)
- PID1, PIGQ, PIGR, PIGV, PIP5K1C, PITPNM3, PKP1, PLCB3, PLCE1, PLEKHA6, PLEKHG5, PLEKHG6, PLOD1, PLP2, PLPP2, PLXNB2, PODXL, POLD2, POLM, POTEJ, PPCDC, PPFIA3, PPP1R14B, PPP1R9B, PPP2R2A, PPP4C, PPP4R4, PRMT1, PROSER3, PRPSAP1, PRR11, PRR5L, PRRC2A, PRSS21, PRSS22, PRSS27, PRTFDC1, PSD4, PSKH1, PTGES2, PTGES2-DT, PTGES3, PTK6, PTK7, PTN, PTPN13, PTPN18, PTPN2, PTPRS, PYCR3, PYGB, QTRT1, R3HDM4, RAB11B, RAB11FIP4, RAB25, RAB36, RAB38, RAB3IL1, RAB40C, RABGGTA, RALGPS1, RAP1GDS1, RARG, RASSF6, RASSF7, RCC2, REEP1, REEP4, RGS14, RHOD, RHOT2, RILP, RIN3, RINL, RIPK3, RN7SL2, RNF126, RNF187, RNF26, RNH1, RPL28, RPL36, RPLP1, RPLP2, RPN1, RPS15, RPS19BP1, RPS28, RPS2P46, RPS6KA4, RPS6KA5, RPS9, RPUSD1, RRAS, RUSF1, S100A16, SAA1, SAMD10, SCARA3, SCD, SCD5, SCEL, SCN9A, SCNN1A, SCRN2, SDF2L1, SDF4, SELENBP1, SELENOO, SEMA4B, SERINC2, SERPINB1, SERPINB13, SERPINF1, SETD1B, SFRP1, SGMS2, SH2D3A, MNMIP1, SH3GLB2, SH3RF2, SHMT2, SIGIRR, SIRT2, SIVA1, SLC10A3, SLC12A2, SLC12A2-DT, SLC16A13, SLC16A5, SLC25A1, SLC25A39, SLC25A6, SLC29A2, SLC2A4RG, SLC33A2, SLC35C1, SLC39A13, SLC39A4, SLC43A3, SLC44A4, SLC4A2, SLC50A1, SLC52A1, SLC52A2, SLC66A2, SLC6A8, SLC75A1, SLPI (PMID 39719251)
- SMARCB1, SMG5, SMO, SMOX, SNHG1, SORBS3, SPACA6, SPCS2, SPINT1, SPIRE2, SPSB3, SPTLC2, SQLE, SREBF1, SSNA1, ST6GALNAC1, ST6GALNAC4, ST6GALNAC5, STARD5, STEAP1, STEAP2, STEAP3, STRA6, STT3A, STX10, STYXL1, SYNGAP1, SYNGR2, SYNPO, SYP, SYTL1, TAB1, TAF1C, TAPBPL, TAX1BP3, TBC1D2, TC2N, TCEA2, TCF3, TCIM, TEF, TEPSIN, TGM1, TINAGL1, TLCD2, TLCD5, TMCO4, TMED10, TMEM129, TMEM134, TMEM175, TMEM214, TMEM222, TMEM250, TMEM45B, TMEM51-AS1, TMEM92, TMEM94, TMUB1, TNFAIP2, TNFRSF19, TNK2, TNNT3, TOP6BL, TP53I11, TRABD, TRAF2, TRIM28, TRIM31, TRIP6, TRMT61A, TRNP1, TRPV4, TSC22D3, TSKU, TSPAN4, TSPAN5, TSR3, TTC8, TTC9C, TXNDC11, TXNDC15, UBA7, UBALD1, UBE2I, UBE2O, UBXN11, UGT8, UNC93B1, UPF3B, USP1, USP14, VAC14, VAPA, VEGFB, VSIR, WASH8P, WASHC1, WDTC1, WFS1, WIZ, WNT10A, WNT7B, XAB2, XYLT2, YIF1B, ZBTB45, ZC3H7B, ZDHHC12, ZDHHC13, ZDHHC5, ZFP57, ZFYVE27, ZIC2, ZMIZ2, ZNF282, ZNF335, ZNF362, ZNF410, ZNF436, ZNF512B, ZNF592, ZNF618, ZNF629, ZNF689, ZNF76, ZNF777 (PMID 39719251)
- ABCA12, ABCA4, ABCC8, ABLIM1, ABLIM2, ACKR3, ACTR3BP2, ADAM12, ADAMTS6, ADAMTS9, ADAMTSL4-AS1, ADCY8, AFAP1L1, AFAP1L2, AFF3, AFG3L1P, AIF1L, ALDH3A1, ALOX12P2, ALPI, AMPD3, ANKRD1, ANKRD19P, ANKRD30BP2, ANKRD33B, ANLN, ANXA3, APCDD1L-DT, APH1B, APOBEC3B, APOL6, APOLD1, ARAP1-AS2, ARGLU1-DT, ARHGAP11A, ARHGAP22, ARHGEF19, ARHGEF2, ARHGEF39, ARHGEF4, ARID5B, ARMH4, ASAP1, ASAP1-IT1, ASB16, ASNS, ASNSP1, ASNSP4, ASPM, ATL1, ATP6V0A4, AUNIP, AURKA, AURKAP1, AURKB, AVPR1B, AXDND1, AXL, B3GALT1, BEST1, BFSP1, BIRC3, BLM, BLNK, BMPER, BNC2, BOC, BOK-AS1, BORA, BRINP3-DT, BRME1, BSPRY, BTC, BUB1, BUB1B, C10orf90, C14orf93, C16orf82, C1QTNF3, C6orf58, C9orf43, CA9, CACNA1B, CADM3, CAPN9, CASC15, CASC18, CBLB, CBR3, CC2D2A, CCDC110, CCDC13-AS2, CCDC178, CCDC18, CCDC196, CCDC85C, CCDC88B, CCDST, CCRL2, CD163, CD83, CDC20, CDC25C, CDC45, CDCA2, CDCA3, CDCA5, CDCA7, CDCA7L, CDCA8, CDCP1, CDH11, CDH4, CEACAM3, CENPE, CENPF, CENPH, CENPI, CENPK, CENPM, CENPU, CEP55, CFAP92, CFD, CHAC1, CHRM5, CHST1, CHTF18, CIT, CKAP2, CKAP2L, CLCF1, CLDN3, CLDN34, CLIC2, CLIC3, CLSTN2, CNTFR, CNTNAP2, COL16A1, COL20A1, COL4A6, COLCA1, COLEC11, COPG2IT1, CPA5, CSGALNACT1, CSPG5, CT47A6, CX3CL1 (PMID 29301061)
- CXCL10, CYP1B1, CYP2G1P, CYP2S1, DACT1, DCDC1, DCLK1, DDIAS, DENND3, DEPDC1, DEPDC1B, DIAPH3, DIP2C, DKK2, DLGAP2, DLGAP5, DLX5, DLX6-AS1, DMKN, DNAH10, DOCK8, DPY19L2P2, DPYSL4, DSCC1, DTL, DUSP5, DUSP7, DYDC2, E2F7, E2F8, EBI3, ECT2, EDA2R, EGR2, ELAPOR1, ELAVL4, EME1, EML2-AS1, ENC1, EPB41, ERCC6L, ERLN, ERVMER34-1, ESAM, ESPL1, EYA4, EYS, FA2H, FABP6, FAM111A, FAM186B, FAM223A, FAM66D, RUMY1, FAM81A, FAM81B, FAM90A1, FAM9B, FANCD2, FANCI, FAR2P1, FBLN1, FBLN7, FBXW10B, FENDRR, FKBP6, FMR1-AS1, FOSB, FOXM1, FSHR, FTH1P27, FTHL17, FTMT, FYB2, GALNT16, GALR2, GASK1B, GCNT1, GDNF, GEM, GFPT2, GNAZ, GPRC5D, GRHL2, GRP, GSDMC, GSTA7P, GTF2IRD1, H1-5, H1-8, H2AC11, H3C15, HBB, HBG1, HDC, HELLS, HEPACAM, HISLA, HJURP, HK1, HMMR, HOPX, HOXB4, HOXD13, HPSE, HSPA1L, HSPG2, HTR1F, HUS1B, ICA1, ICAM1, IFI27L2, IFI30, IFI44L, IFITM10, IGF2BP1, IGF2BP3, IGFBP3, IGFBP6, IGFL2, IGFL2-AS1, IGSF9, IKZF2, IKZF3, IL20RB, IL21R, IL23R, IL36G, IL5, INAVA, INCENP, INKA2-AS1, INPP4B, INPP5D, IQGAP3, IRAK2, IRF8, ITGA11, ITGAM, ITGB2, ITGB4, ITIH3, JAG2, JAKMIP3, KCNE2, KCNE3, KCNH4, KIAA1671, KIF11, KIF20A (PMID 29301061)
- KIF22, KIF23, KIF24, KIF2C, KIF4A, KIFC3, KIRREL3, KLF3-AS1, KNL1, KNTC1, KRT4, KSR2, LAMA5, LARP6, LBH, LBP, LCE3C, LDHB, LGALS2, LGALS8, LINC00320, LINC00417, LINC00460, LINC00528, LINC00598, LINC00659, LINC00673, LINC00683, LINC00700, LINC00955, LINC01010, LINC01048, LINC01058, LINC01060, LINC01094, LINC01120, LINC01132, LINC01333, LINC01366, LINC01445, LINC01497, LINC01505, LINC01508, LINC01518, LINC01548, LINC01592, LINC01597, LINC01720, LINC01781, LINC01789, LINC01929, LINC01931, LINC02036, LINC02076, LINC02104, LINC02228, LINC02273, LINC02453, LINC02630, LINC02906, LINC03041, LINC03124, LMTK3, LNCOG, LONRF2, LUARIS, LY6E-DT, LY6S-AS1, LY9, MACROH2A2, MAD2L1, MALRD1, MANF, MAP1A, MAP7D2, MARCHF10, MBOAT4, MC3R, MCF2L-AS1, MCPH1-AS1, MELK, MELTF, MGAM, MIR4435-2HG, MIR9-1HG, MKI67, MLKL, MMP24, MMRN2, MND1, MOV10L1, MTFR2, MTHFD1L, MTHFD2, MTMR8, MUC19, MUC2, MUC6, MUC7, MYO16, MYO1F, NABP1, NCAPG, NCAPG2, NDC80, NDRG4, NDST4, NEBL, NECTIN4, NEIL3, NEK2, NEURL1B, NEURL3, NFASC, NFE2, NKAIN3, NKAIN4, NMU, NMUR2, NOSTRIN, NPAS1, NPR1, NPVF, NR2E1, NRCAM, NRF1, NRGN, NTN1, NUDT14, NUF2, NUP210, NUSAP1, OIP5, OR10AC1, OR12D3, OR2B2, OR51I2, OR6T1, ORC6, OSBPL10, OXCT1, PACSIN1, PAMR1, PAPPA, PARVG, PAX9, PBK, PCBP1-AS1, PCDHA3, PCLAF (PMID 29301061)
- PCOLCE, PCOLCE-AS1, PDE6A, PELATON, PGF, PHEX, PHF19, PIF1, PIK3CD, PIKFYVE, PINCR, PKMYT1, PKP3, PLA1A, PLAAT2, PLAT, PLEK2, PLEKHA4, PMAIP1, PNMA2, POC1A, POGLUT3, POM121L1P, POU2AF1, PPBP, PPDPFL, PPIP5K1, PPP1R18, PPP1R27, PRC1, PRDM16, PRDM8, PRDM9, PRDX4, PRKG2, PRMT8, PROM1, PRRG3, PRSS23, PSCA, PSG8, PSG8-AS1, PSRC1, PSTPIP2, PTF1A, PTGER4, PTTG1, PTTG2, PVT1, PXDN, RAB37, RAB44, RACGAP1, RAD51, RAD51AP1, RAP1GAP, RARRES1, RASGRP1, RELB, REXO5, RGCC, RGS20, RHNO1, RIMKLA, RIN1, RN7SL1, RUNX2, SAP25, SARM1, SASH1, SCN1A, SELL, SEMA3B, SERPINB5, SFN, SFRP4, SGK2, SGO2, SHBG, SHCBP1, SIGLEC1, SKA1, SLC13A3, SLC16A12, SLC22A12, SLC24A2, SLC25A30-AS1, SLC29A3, SLC3A2, SLC49A3, SLC52A3, SLC6A9, SLC7A1, SLC7A7, SLCO2A1, SMAD9, SMC4, SMPD4P1, SMPDL3B, SNAR-G1, SNAR-I, SNRPD3, SOCS3, SOX2-OT, SPANXD, SPATA18, SPC25, SPDL1, SPINK13, SPINK14, SPON1, SRGAP3, SRMS, SRPX2, SRRM4, SSX3, STAC, STARD9, STAT4, STAT6, STING1, STK32A, STMN1, SUPT3H, SYCE3, SYNDIG1, SYNPO2, SYT12, SYT8, SYTL2, SYTL3, TCF19, TCN2, TEDC1, TENM2-AS1, TEX13A, TFF3, TGFB2-AS1, THORLNC, TICRR, TJP3, TLCD3A, TMC3-AS1, TMEM139, TMEM217, TMEM25, TMEM26, TMEM44, TMEM51, TMEM63C (PMID 29301061)
- TMEM92-AS1, TMLHE-AS1, TMPO, TMPO-AS1, TMPRSS7, TMSB15A, TNFSF12, TNFSF9, TNNI2, TNNT1, TPX2, TRAIP, TRAV26-2, TRBV28, TRIM36, TRIM59, TRIML2, TROAP, TRPM8, TSPEAR, TTC39A, TTK, TTN-AS1, TUBAL3, TUFT1, TUSC8, TXLNB, TYMS, UBD, UBE2T, UCA1, USH1G, USP51, VCAN, VGF, VWCE, VWF, WDR62, WNT11, WSCD1, WT1-AS, XKR3, XKRX, ZBED4, ZDHHC11, ZKSCAN8, ZNF532, ZNF630, ZNF649-AS1, ZNF705A, ZNF717, ZNF827, ZNF843, ZWINT (PMID 29301061)
- ABCA8, ABHD17A, ACOT1, ACSS3, ACVR1, ACVR2A, ADARB1, AGTR1, ALX1, ANKRD13C-DT, AP1M2, APOBEC3G, ARHGAP18, ARHGAP24, ARSD, ATMIN, BAIAP2L1, BBS5, BET1L, BIN1, BPHL, BST2, BTN3A3, C1S, C2, CACHD1, CACNA2D1, CARD16, CARMIL1, CCDC3, CCDC68, CD68, CDA, CDH3, CDH6, CDR1, CENPBD1P, CNRIP1, COBLL1, COL5A2, CPED1, CPPED1, CREB3L1, CRISPLD1, CRYAB, CSNK1D, DAW1, DDAH2, DDR2, DEXI, DIPK2A, DLX1, DNAJC6, DNHD1, DOCK10, DPP4, DSC2, DSC3, DSEL, DUSP10, DUSP19, DYNLL2, EHD3, EHHADH, ELOVL2, ELOVL4, EMC8, EML1, ENPP1, ENPP2, EPDR1, EPGN, ERCC4, ETV1, EVI2B, FAHD2A, FAM110B, FAM120C, FAM13A, FAM171B, FAM174B, FAP, FBXO32, FKBP7, FLOT1, FRK, FRRS1, GAD1, GALM, GALNS, GALNT5, GAN, GBP4, GCA, GCSH, GDAP1, GJA1, GLT8D2, GMPR, GNG11, GPD2, GPER1, GPNMB, GPR39, GPRC5B, GRAMD1C, GTPBP6, GULP1, H2BC12, H3C10, H3C6, HCLS1, HECW2, HFE, HMGN3, HPCAL1, HPS5, HS6ST1, HSDL1, ID4, IDH1, IFI27, IFIH1, IFIT1, IFIT2, IFITM1, IL13RA1, IL1R1, IRAK3, JAM2, KCND1, KCNG3, KCNH7, KCNJ2, KCNK2, KCNMB4, KCNQ5, KCNT2, KCTD13, KICS2, KIF5C, KNOP1, KYNU, LAMA1, LDAF1, LGALSL, LIFR, LINC01128, LINC01356, LIPH (PMID 22714537)
- LPAR3, LPCAT1, LPXN, LRRC15, LRRC17, LRRFIP1, LURAP1L, LYPD6, LYPD6B, MAN1A1, MAOA, MAP2, MAP3K13, MAP3K5, MCM9, MCOLN2, MCOLN3, MCTP2, MECOM, MERTK, MGST1, MIR99AHG, MME, MMP1, MNS1, MRPS18B, MRPS30, MSC, MVP, MYO10, MYPN, NAV3, NEDD9, NEU1, NFKBIA, NPAS2, NQO2, OSR1, PABIR3, PCDH10, PCLO, PDE5A, PDGFD, PDGFRL, PHKG2, PIEZO2, PLA2G4A, PLA2R1, PLAAT3, PLAAT4, PLEKHH2, PLPPR4, PLSCR4, POLR3G, POSTN, PPFIBP2, PPM1L, PPP1R9A, PRDM1, PRICKLE3, PRLR, PRPS2, PRSS12, PTGFR, PTPRN, PYCARD, RAB27B, RAB43, RAVER2, REPS2, RGL2, RGS2, RIGI, RNF166, RNF40, RPP40, RPPH1, RTKN, S100A3, SAT2, SATB2, SCG2, SDC2, SEMA6D, SERPINB9, SERPINB9P1, SERPINE2, SESTD1, SH3BGRL2, SH3BP1, SKAP2, SLC12A8, SLC19A3, SLC1A3, SLC22A15, SLC38A4, SLC39A11, SLC39A8, SLC40A1, SLC46A1, SLC66A1LP, SLC66A3, SLCO4C1, SLFN5, SLIT2, SNCA, SNTB1, SNX29, SORL1, SPHK1, SPMIP4, SQOR, SRCAP, SRR, SRSF12, ST3GAL6, SYT1, TAFA2, TBC1D7, TCEAL8, TCF4, TENT5A, TEX15, TFPI2, THRA, TIGD2, TLCD1, TMEFF2, TMEM144, TMEM171, TMEM52B, TMEM87B, TPD52L1, TRIM16, TRIM16L, TRIM38, TRO, TRPS1, TSPAN13, VAMP1, VDR, VEPH1, VMA22, VWDE, WHR1, YDJC, ZBTB20, ZKSCAN2, ZNF267, ZNF280B (PMID 22714537)
- ZNF572, ZNF622, ZNF730, ZNF804A (PMID 22714537)
- ABCD3, ABRACL, ACOT7, ACYP1, ADGRV1, AGL, AJAP1, AKR1B15, ALYREF, AP1B1, AP1S1, ARHGDIA, ARLN, ASF1B, ASXL1, ATAD3A, ATAD5, ATOX1, ATP5MC1, ATP5MC3, ATP5ME, ATP5MF, ATP5MF-PTCD1, ATP5MK, ATP6V0E2, B4GALT6, BAMBI, BDH1, BPNT2, BRI3BP, C1GALT1C1, C1orf74, C4orf46, C9orf40, CALML4, CBR1, CBX5, CCL20, CCL7, CCNE2, CD14, CD1D, CD70, CDCA4, CDK2, CDKN2C, CDKN2D, CDT1, CHAF1A, CHAF1B, CHRM3, CKLF-CMTM1, CLSPN, CMC2, CMPK2, CNOT1, CNTN1, CORO1A, COX16, COX7A2, CTSV, CXCL6, CYP26A1, DBI, DCK, DCLRE1B, DCTPP1, DDX24, DDX39A, DFFB, DHTKD1, DMAC1, DMRT2, DONSON, DUSP9, DUT, E2F1, E2F2, EBP, EFHD2, ENSA, EP400P1, EXOSC6, FABP4, FABP5, FAM111B, FAM20C, FANCA, FBXO36, FDXACB1, FEN1, FGFBP1, FKBP5, FOXF2, FZD1, GDF6, GEMIN6, GINS1, GINS3, GJA9-MYCBP, GJB2, GLA, GM2A, GSTO1, GTF2H5, GTSE1, H2AX, H2AZ1, H2AZ2, HAS2, HAS3, HAUS7, HEY1, HIRA, HMCES, HMGB3, HNRNPAB, HPDL, HS3ST1, HSPA14, HSPE1, HSPE1-MOB4, HTR7, ICMT, LAMTOR5, LCMT2, LETM1, LIG1, LIMK1, LMNB1, LMNB2, LOXL1, LSM3, LSM6, LSM7, MAGEE1, MARS2, MCM10, MCM2, MCM3, MCM4, MCM5, MCM6, MED31, MICOS10-NBL1, MMP7, MPP1, MRPS28, MYBBP1A, NAP1L5 (PMID 28595984)
- NCAPH, NDRG2, NDUFA2, NDUFB3, NDUFB6, NDUFS5, NEDD8, NEFL, NT5DC2, NUP85, NUP93, ORC1, OVOS2P, PA2G4, PAQR4, PARP1, PASK, PAX6, PCDH7, PDCD6, PDSS1, PFDN6, PGAM1, PI3, PKM, PLCXD1, PLK1, PLPP3, PNP, POLD3, POLE, POLR2K, POLR2L, POLR3K, POMP, POP1, POP4, PPIA, PPIF, PPIH, PPP2R2C, PRKDC, PRMT7, PRPS1, PSMB2, PSMB3, PSMC3IP, PTTG3P, RAB7B, RANBP1, RASSF10, RBX1, RCC1, RELL1, RFWD3, RIBC2, RNF145, RPA3, RPL35A, RPP25, RPS14, RRM2, RTN4IP1, S100A13, S100A7A, SAA2, SAC3D1, SAPCD2, SCFD2, SERPINB3, SERPINB4, SF3B5, SKP1, SKP2, SLBP, SLC25A15, SLC25A19, SLC35G1, SLC7A8, SLCO4A1, SMTN, SNRNP25, SNRNP70, SNRPD1, SNRPF, SNRPG, SNTB2, SOD2-OT1, SOST, SOX2, SPA17, SPC24, SPIN4, SPTBN1, SPTSSA, SRRT, SRSF2, SSH2, STMN3, SUMO3, SUV39H1, SYNM, TACC3, TEDC2, TEX30, TFDP1, THRIL, TIMM23, TIMM8A, TIPIN, TMEM106C, TMEM14A, TMEM65, TMEM68, TMEM97, TOMM5, TOMM6, TOR3A, TP73, TSFM, TUBA1B, TUBA1C, TUBB, TUBB2A, TUBB4B, TUBG1, TXNDC17, UBE2N, UBE2S, UBL5, UBR7, UFD1, UHRF1, UNG, VANGL1, WDR76, YAP1, ZHX3 (PMID 28595984)
- ABCG2, ACTRT2, ALDH3A2, ANKK1, APOF, ASIP, ASTL, C1QTNF9-AS1, C8orf89, CABYR, CAVIN2, CCDC170, CDK12, FABP3P2, FECH, FGF12-AS1, FGF19, FUZ, GNAS-AS1, GPRASP3, GSTM2, GSTM2P1, HECW1, IGHV1-46, IZUMO2, JPX, KCNK18, KRTAP19-4, LEP, LINC00290, LINC00475, LINC00550, LINC00624, LINC00641, LINC00691, LINC00892, LINC01133, LL22NC01-81G9.3, LMOD1, LNX1-AS2, MIR124-1, MIR1266, MIR3179-3, MIR3188, MIR4489, MIR4518, MIR4747, MIR4804, MIR543, MIR548AH, MIR548H3, MIR548I2, MOGAT3, MRGPRX2, NEXN, NT5C2, NUDT11, NXPE3, OPN3, OR10P1, OR11L1, OR6C65, OR7E5P, OR8D2, OSTCP1, PASD1, PDZK1P1, PEX11A, POU4F2, PSAT1, RASD1, RBFOX3, REM1, RNA5SP237, RNA5SP265, RNA5SP439, RNA5SP510, RNU7-47P, SERPINB12, SLC32A1, SNAP25, SNORA78, SNORD114-8, SPART-AS1, SPEF1, SPINK6, STYK1, TAF1L, TCL1A, TMEM212-IT1, TMPRSS11GP, TPTE2P1, TRBV3-1, TTTY17A, TTTY17C, TYW1B, WDFY1, ZBTB11-AS1, ZBTB40, ZNF200, ZNF469, ZNF630-AS1, ZNF66, ZNF77, ZNF833P, ZSCAN22 (PMID 25879800)
- ABR, ADCY1, AGRN, AP3M2, ARID4A, ARID4B, AZU1, BACE1, BAZ2B, BTN2A2, CALHM2, CASP8AP2, CCNA2, CCNH, CCPG1, CDH5, CDK5, COLEC10, COPS4, CSF1R, CUTC, CXCL13, DDAH1, DHRS2, DKK3, DNAAF11, DYNC2H1, ECD, EFNB3, EVL, FH, FLT3, FXN, GABRG2, GLRA3, GPR132, GRK1, GUCY1B2, HDDC2, HS3ST3B1, HYAL4, SNHG14, KAT7, KCNQ2, KHDRBS3, MAP2K6, MCC, MEX3C, MGAT4A, MNT, MTMR2, MYBL1, MYH3, NAT14, NOTCH1, OGN, ORC3, PACSIN2, PDCD10, PDPN, PITPNB, PRKCSH, PRKCZ, PRND, PTPN22, PXMP4, RABGAP1, RAD50, RAX, RB1, RBM15B, REV1, RFC2, RRAS2, SCGB1D1, SCML2, SEMA3E, SIRT1, SLC15A2, SNAPC5, TAF4, TAF9, TFAP4, TIMM10, TIMM10B, TINF2, TKTL1, TLR3, TLR8, TMPRSS15, TRIM22, TSC22D1, TXLNA, UBXN1, USP2, UTP18, WDR3, ZHX1, ZMYM3, ZNF215 (PMID 17879257)
- ABL1, ATF2, BCL2A1, CASP10, CAST, CCN3, CCNB1, CCNF, CCNG1, CDC25A, CDK1, CDKN2A, CDKN3, CFLAR, CLK1, CRADD, CSDE1, EGFR, EIF4E, ELK1, ETV6, F11R, FADD, FAS, FYN, GAP43, GLRX, GRB2, GTF2IP1, HSF2, HSPA1A, IFNGR1, IGF2, ITGAV, KIT, KRT5, KRT6A, KRT8, MAP3K8, MCF2, MCL1, MDM2, MNAT1, MYBL2, MYCL, MYCN, NAT1, NCK1, NEK6, NIT1, NPAT, NR2F6, PFDN4, PIK3CA, PIM1, POR, PPP1CB, PRKCA, PRKCD, PTK2, RAB3A, RAB5A, RAP1A, RASA1, RFC5, RNF5, SMAD4, SMAD6, SMARCA1, SP3, TANK, TAPBP, TCF12, TFAM, TGFB3, TOP2A, TSPAN31, USP4, USP8, VBP1, WT1, XK, XRCC6, ZFP36 (PMID 12016162)
- ABL2, APP, ARHGAP35, ATF3, ATF4, ATP1B3, BCL6, BDNF, BRCA1, BRCA2, CTSC, CXCL2, DBP, E2F3, ELK3, EPHA1, EPHA2, ETS1, ETS2, F2R, GABPB2, GADD45B, GALR1, GTF2H2, HIF1A, HOXA5, HSPA2, HTR3A, ID3, IER2, IER3, IL11, IL12B, IL1R2, IL2, IL2RA, IL5RA, IL6, IL7, ITGA4, JUND, KLF5, LIF, MAP2K3, MAP2K4, MAPK6, MAPRE1, MARK3, MXD1, MYC, NFKB2, NFX1, NMBR, NR4A1, PBX1, PIK3R2, PLK2, PRNP, PTP4A1, RAP1B, ROBO1, RPL6, SERPINB8, SHB, SLC16A1, SLC1A4, SLC7A5, SLC9A1, SMAD1, SMN1, SYN3, TADA2A, TMSB4X, TOB1, TRIM24, TST, TTR, UBC, YBX3, ZEB1 (PMID 12760830)
- MIR106B, MIR1185-2, MIR1244-1, MIR1262, MIR1275, MIR1285-1, MIR135A1, MIR147A, MIR18A, MIR18B, MIR200B, MIR200C, MIR204, MIR2392, MIR30A, MIR30C1, MIR3135A, MIR3142, MIR3175, MIR320E, MIR3654, MIR3960, MIR423, MIR4287, MIR4450, MIR4455, MIR4467, MIR4483, MIR4484, MIR4504, MIR4514, MIR4516, MIR4644, MIR4668, MIR4686, MIR4732, MIR4764, MIR487A, MIR4999, MIR5009, MIR5089, MIR514B, MIR5571, MIR5681B, MIR571, MIR574, MIR593, MIR654, MIR759, MIR885, MIRLET7D (PMID 28972549)
- MIR100, MIR1268A, MIR140, MIR146A, MIR1587, MIR196B, MIR1973, MIR203A, MIR20A, MIR214, MIR224, MIR23A, MIR29B2, MIR31, MIR3178, MIR3195, MIR3196, MIR378I, MIR3919, MIR3935, MIR421, MIR4284, MIR4301, MIR4497, MIR4508, MIR4521, MIR4646, MIR4688, MIR4787, MIR4800, MIR494, MIR5100, MIR6132, MIR6739, MIR6801, MIR6824, MIR6833, MIR708, MIR7-1, MIR7704, MIR92A1 (PMID 29207610)
- ATG101, ATP6V0A1, ATP6V0B, ATP6V0C, ATP6V0D1, ATP6V1A, ATP6V1B2, ATP6V1C1, ATP6V1D, ATP6V1E1, ATP6V1G1, CAV1, COL13A1, COL15A1, COL27A1, COL28A1, COL6A3, COL6A5, COL9A2, GCNT2, ITGA1, ITGA2, ITGA5, ITGAL, ITGAX, ITGB1, ITGB6, ITGBL1, OLFM1, PCDH1, PLAUR, RIPOR2, ROBO4, SDCBP, TERF2IP, TGFB1I1, TIMP2, TRMT6, WWTR1 (PMID 36989763)
- ACSL1, AGO2, ALDH1L1, C12orf57, CEP97, CFAP61, CLN8, COPS9, CXorf38, CZIB, DLGAP4, DNAJB5, DR1, EEF2KMT, FUBP3, G3BP2, HES1, LYRM2, METTL1, MOB1B, MRPL18, NCKAP1L, NOLC1, OCIAD1, OR6J1, PGRMC1, PHF7, PIGH, PIGO, RALGAPB, RGL4, RPL23A, STARD10, TMSB10, TRMU, UBL4A (PMID 21457566)
- ADGRG1, ANKDD1A, AOC1, ARMCX2, BCL2L1, BMAL2, BSG, CBLC, CDX4, CENPA, DDR1, DNAAF6, DNMT3B, SACK1A, HTR3D, KCNAB2, LCN2, MCF2L, MSLN, MYADM, MYEOV, OVOL1, PCYT1B, PITPNM2, PLEKHS1, PPL, PROM2, RLN1, SDCBP2, TNS4, UGT1A6, XDH, ZBED2, ZNF575, ZNF597, ZNF696 (PMID 24570342)
- AKR1B1, ALDH2, ARPC5, BID, BNIP3, CCND3, CCNG2, CREB3, DERL2, GPX2, GSTM3, IKBKG, IL1A, LDHA, MAFK, MAPK13, NMT1, PGD, PGK1, RHOC, SLC2A1, SLC7A11, TGFA, TNFRSF1A, TNFSF4, TP53I3, TRADD, UBE2A, UBE2G1, UBE2H, UBR1, VCP, WASL, WNT5A (PMID 20886546)
- ADAMTS10, ARHGAP6, ATP10A, BCO1, CP, DSCAML1, GAL3ST1, GCKR, GUCY1A1, HAVCR1, HES7, HLF, HNF1B, MAL, MUCL3, MYL3, NPNT, NPY1R, NR1H4, PAX2, PREX2, PTH1R, PTPRD, RASAL1, RNF182, SEC14L6, SLC12A3, STOX2, TM4SF18, TMC5, WNT7A, ZIC5 (PMID 35954277)
- CAPZA1, CCN2, CDK18, CLU, CXCL1, DUSP1, FGFR4, HYAL1, KLF8, MMP2, MT1E, MT1H, MT1L, MT2A, NQO1, PFDN5, POU2F2, S100A10, SERPINH1, SOD1, STK25, TACSTD2, TFRC, TM4SF1, TXNRD1, YES1 (PMID 12377979)
- ABTB2, AIFM2, ASPHD1, C3orf52, CSF2, CYP2J2, FKBP4, FTH1, IL13, KCTD12, LTA, PHLDA1, PHLDA2, RLIG1, SCAMP5, SLC35G2, SLC6A6, SOCS2, SPR, UCHL1, XCL2 (PMID 21281968)
- BMP4, DNAJB4, EPHA5, EXT1, FLI1, FOSL1, JUNB, LRPAP1, MLH1, NKTR, NTHL1, PCNA, RAD23A, RASSF1, SEMA3C, TAGLN, TGFB2, TIMP3, XRCC1, ZFP36L1 (PMID 12634122)
- ABCC3, ALAS1, ANGPT1, APCDD1L, BHMT2, EPHX1, G6PD, HTATIP2, LRP8, ME1, NCAM1, OSGIN1, PANX2, POPDC3, SEL1L3, SKA3, SPP1, TKT, UNKL (PMID 25493608)
- ALB, ALOX12, APOE, CCL5, CYGB, EPHX2, GPX3, GTF2I, MGST3, MSRA, NOX5, PRDX1, PREX1, SFTPD, TTN, UCP2 (PMID 28229933)
- AMBP, BAG3, CAB39L, CLIP4, CSF3, GPAT3, MLLT11, MT1DP, MT1F, MT1IP, P4HA2, SLC48A1, SLCO2B1, SQSTM1 (PMID 24516582)
- BAD, BAG1, BMP2, CDKN1A, DAPK1, DDIT3, EGR1, FOS, GADD45A, HBEGF, LITAF, MAP3K14, RND3, RRAD (PMID 10910055)
- ALDOB, ALDOC, BPGM, ENO1, ENO3, GCK, GPI, PDK2, PDK3, PDK4, PGAM2, PGM1, PKLR (PMID 23648393)
- DICER1, EREG, MAP2K1, MAP2K2, MAP4K4, MIR183, MIR193B, MIR34A, MIR96, NANOG, RAB22A, RAB27A, RAN (PMID 24431212)
- MIR1260A, MIR141, MIR1469, MIR181A2, MIR184, MIR19A, MIR200A, MIR205, MIR22, MIR23B, MIR27A, MIR27B, MIR30E (PMID 27054085)
- AKR1B10, CTH, CYP4F11, GDF15, LY96, MYCT1, NCF2, PIR, PPP1R15A, RNASE7, SERPINB2, ULBP1 (PMID 23876855)
- CKS2, H1-1, H2AC12, H2BC11, H2BC3, MTG1, RNU11, SERTAD1, SNORD74, SNORD75, SNORD77 (PMID 25266719)
- ENOX1, F2RL2, FABP3, FLNC, FTH1P8, FTLP3, GARIN1B, GDF5, MYH15, ST8SIA2, TUBB3 (PMID 37939567)
- FLG, IVL, KRT1, KRT13, KRT14, KRT15, KRT17, KRT18, KRT72, KRT7, LORICRIN (PMID 19524636)
- ABCC4, AMER1, BLVRB, DNAJB9, FAM174A, KLF6, NRG1, PSME2, XBP1 (PMID 36586010)
- ACOT2, BNIP3L, EDNRB, FTL, HTRA3, IFTAP, MT1B, OPTN, SPARC (PMID 20371982)
- DLX2, HBEGF, HDAC9, ID1, ID2, INSIG1, MAFF, SLC20A2, SLC30A1 (PMID 16966095)
- AGPAT4, AGPS, CASP7, CASP8, IDS, PAFAH1B1, POMT2, XIAP (PMID 38100851)
- BCL2, DNAJB1, GCLM, H2BC21, MT1M, PEX2, UAP1 (PMID 12679051)
- HNRNPA2B1, HNRNPC, RPL26, RPL27, RPS11, RPS3A, UBA52 (PMID 37061066)
- AKR1C3, CPVL, EEF1A1, EEF1A2, KRT10, PDGFA (PMID 12727804)
- ALDOA, GAPDH, PFK, PGM3, A4GALT, TPI1 (PMID 28713220)
- DHCR7, FDFT1, LDLR, LSS, MSMO1, MVD (PMID 25524072)
- ALKBH5, FTO, METTL14, METTL3, WTAP (PMID 31004932)
- CFTR, GADD45G, HSPA4L, IFNG, SERPINE1 (PMID 26535918)
- HAT1, HDAC1, HDAC2, HDAC3, MBD1 (PMID 22952798)
- LINC02141, MIR138-1, MIR16-1, MIR221, MIR34C (PMID 32844245)
- ACTA2, DNMT3A, FN1, MBD4 (PMID 30191986)
- ANKRD11, GNAI2, INHBA, SPATS2L (PMID 20020861)
- APOA2, APOB, GUCA2B, PRAP1 (PMID 39095385)
- ATXN2, EWSR1, PSEN1, TAF15 (PMID 38096740)
- BMI1, EPAS1, TWIST1, VIM (PMID 22662215)
- CTSD, LAMP2, LAMP3, TFEB (PMID 20816728)
- CYBB, DUOX1, DUOX2, GSS (PMID 32066060)
- EDEM1, IARS2, SOD3, STAT1 (PMID 39900124)
- H19, HOTAIR, MALAT1, POU5F1 (PMID 26735578)
- HK2, LDHC, PDK1, SLC2A4 (PMID 27287256)
- ABCC1, GSTP1, PRODH (PMID 20339138)
- ACE, AGT, ERN1 (PMID 28973481)
- ATG7, GABARAP, MAP1LC3A (PMID 39536963)
- BECN1, CTNNB1, MAP1LC3B (PMID 38072110)
- CDH1, SNAI2, VHL (PMID 31120745)
- CSNK2A1, CSNK2A2, CSNK2B (PMID 18572023)
- CXCL3, HGF, IGF1 (PMID 19349368)
- CYCS, MAPK1, TGFB1 (PMID 35142421)
- CYP3A4, NR1I2, RXRA (PMID 19084030)
- EPCAM, MIR155, THY1 (PMID 29240254)
